Type: protein
Organism: Homo sapiens

Targets:
[this protein] up-regulates FZD2 by relocalization. PMID 23151663
[this protein] destabilizes CDH1 by ubiquitination at Lys816. PMID 31286874
[this protein] destabilizes TP53 by ubiquitination. PMID 25996295

Regulator: RNF43
Identifier: Q68DV7
Protein name: E3 ubiquitin-protein ligase RNF43